Paclobutrazol: biotransformation pathway (enviPath, EAWAG-SOIL)

The environmental fate of paclobutrazol was investigated in a number of laboratory studies using either triazole or methine labelled material. Results of the laboratory aerobic route and rate of degradation carried out at 20, 21 or 25°C are available for six different soils. The major metabolite was identified as (2RS)-1-(4-chlorophenyl)-4,4-dimethyl-2-(1H- 1,2,4 triazol-1-yl) pentan-3-one (CGA 149907) which peaked at 19% AR after 12 months at 20°C in loam soil. CGA 149907 is degraded in soil, via cleavage of the 1H- 1,2,4-triazole moiety (CGA 71019). 1,2-4 triazole was only observed at a maximum 3% AR. Degradation of 1,2-4 triazole was reported by the Notifier to proceed via CGA 142856 (1,2,4-triazol-1-yl acetic acid, triazole acetic acid) and NOA 457654 (3- hydroxy-1H-1,2,4-triazole, hydroxy triazole). NOA 457654 was identified in its keto form at a low level in a soil column leaching study but was not observed in any of the soil metabolism studies. Several other minor metabolites were observed from the degradation of 14C-triazole labelled paclobutrazol but none were present at greater than 10% AR and probably were present at a maximum of approximately 5%. Unextracted (bound) residues from the 14C-triazole radiolabel increased with time and accounted for up to 37% AR, whilst amounts of CO2 evolved remained low, suggesting that 1,2-4 triazole and/or its degradates are preferentially incorporated into the soil matrix. There were no significant metabolites formed in soil studies from paclobutrazol radiolabelled in the 14C-methine position (maximum of 4% AR). Unextracted (bound) residues accounted for a maximum of 7% AR from the methine radiolabel. Levels of 14CO2 evolved in the 14C-methine study reached a maximum of 12% after 12 months. The Notifier has reported that there is a strong relationship between concentration of active substance applied and degradation rate. The Rapporteur has noted that there appears to be an inverse relationship between pH and degradation rate of paclobutrazol. The Rapporteur considered that the exact relationship between application rate / pH and degradation rate could not be fully elucidated from the data available given the small range of doses tested. Overall the RMS considered the use of mean degradation data to be applicable in the exposure assessments.